Compound: Gomisin B
KEGG compound C17814
Also called: Schisantherin B

[Properties]
* Formula: C28H34O9
* Exact mass: 514.2203
* Mol weight: 514.56

[Classification]
* Phytochemical compounds > Phenylpropanoids > Lignans > Lignans

[Cross-references]
* CAS: 58546-55-7
* PubChem: 96024118
* KNApSAcK: C00007217
* NIKKAJI: J305.298B
